Drug: Omidubicel (USAN)
KEGG drug D12592
Also called: Omidubicel-onlv; Omisirge (TN)

Properties
* Type: Cellular therapy product

Efficacy
* Antineoplastic

Targets
* CD34

Pathways of the targets
* Cell adhesion molecules (hsa04514)
* Hematopoietic cell lineage (hsa04640)

Classification
* Target-based classification of drugs > Cell surface molecules and ligands > Other cell surface molecules > CD molecules > CD34
* New drug approvals in the USA [br08319.html] > Cellular and gene therapy products
* New drug approvals in the USA, Europe and Japan [br08328.html] > Approval dates by FDA, EMA and PMDA

Comment
* Indicated for hematologic malignancies who are planned for umbilical cord blood transplantation following myeloablative conditioning to reduce the time to neutrophil recovery and the incidence of infection.
* Product: D12592<US>

Cross-references
* PubChem: 497621005
